One subsystem of OptFlux repository model iOD907, a genome-scale metabolic model of Kluyveromyces lactis NRRL Y-1140: 1 reaction and 1 gene.

1. R00702 C3 (2trans,trans-Farnesyldiphosphate=>Diphosphate+Presqualenediphosphate), EC 2.5.1.21, 2.5.1.96
   2 C00448_trans,trans-Farnesyl diphosphate_C15H28O7P2 → C00013 Diphosphate + C03428_Presqualene diphosphate_C30H52O7P2  (cytoplasmic)
   Genes: ERG9_KLULA_KLLA0D08866g

Subsystem: Carotenoid biosynthesis and Sesquiterpenoid and triterpenoid biosynthesis